Exchange and demand reactions in an organism that the file does not name
Subsystem of Published model iZM363, a genome-scale metabolic model of an organism that the file does not name. It holds 122 reactions.

Boundary reactions, extracellular, both ways: csn; pyr; formate; ile-L_e; s7p; tartr-L_e; adn; ins; tyr-L_e; spmd; Undecaprenyl phosphate; tre; gly; lac-D_e; Na; gln-L_e; O2; cit; tsul; xtsn; acin; arab-L_e; rib-D_e; val-L_e; a-4abut_e; dad-2_e; Maltotriose C18H32O16; galct-D_e; ptrc; ade; succ; fru; glcn; h2; idon-L_e; orn; acnam; a-2ddglcn_e; CO2; Nicotinamide adenine dinucleotide; duri; leu-L_e; ac; Glycolate C2H3O3; Thymidine C10H14N2O5; trp-L_e; no2; etoh; ala-D_e; napl; dgsn; hxan; cynt; butol; din; akg; H+; Acetaldehyde; Urea CH4N2O; g6p; xltol; amet; mal; a-14aDg-n-_e; ser-D_e; maltttr; rmn; so4; cys-L_e; xyl-D_e; lys-L_e; Ammonium; a-2cbz_e; n2; his-L_e; dha; Sodium; fum; thm; gsn; sucr; Glycerol 3-phosphate; a-5mthf_e; a-26dap-M_e; nac; glyc; N-Acetyl-D-glucosamine; D-Mannose 6-phosphate; glc-D_e; cbl1; H2O; no3; chol; gal; gua; Indole; a-3hppn_e; dcyt; fe2; a-5mta_e; Phosphate; arg-L_e; man; asn-L_e; alltn; asp-L_e; sbt; FMN; cytd; pro-L_e; fuc-L_e; ala-L_e; xan; glyb; met-D_e; uri; ura; a-12ppd-S_e; phe-L_e; thr-L_e; glu-L_e.

Boundary reactions, no Compartment, both ways: Biomass.